Curated chemical-gene interactions, Comparative Toxicogenomics Database
Organism: Homo sapiens

Interactions in context:
- [the compound results in increased abundance of Tetrachlorodibenzodioxin] which affects the methylation of CYP1A1 gene (PMID 30373043)
- [the compound results in increased abundance of Tetrachlorodibenzodioxin] which affects the methylation of IGF2 gene (PMID 30373043)
- [[Defoliants, Chemical results in increased abundance of the compound] which results in increased abundance of Tetrachlorodibenzodioxin] which results in decreased methylation of LYNX1 gene (PMID 33849548)
- [[Defoliants, Chemical results in increased abundance of the compound] which results in increased abundance of Tetrachlorodibenzodioxin] which results in increased methylation of PTPRN2 gene (PMID 33849548)
- [[Defoliants, Chemical results in increased abundance of the compound] which results in increased abundance of Tetrachlorodibenzodioxin] which results in decreased methylation of SLC9A3 gene (PMID 33849548)
- [[Defoliants, Chemical results in increased abundance of the compound] which results in increased abundance of Tetrachlorodibenzodioxin] which results in decreased methylation of SMO gene (PMID 33849548)
- [[Defoliants, Chemical results in increased abundance of the compound] which results in increased abundance of Tetrachlorodibenzodioxin] which results in decreased methylation of TNRC18 gene (PMID 33849548)

Effects on cell and tissue processes:
- [[Defoliants, Chemical results in increased abundance of the compound] which results in increased abundance of Tetrachlorodibenzodioxin] which results in increased hypermethylation of CpG island, in Blood (PMID 33849548)
- [[Defoliants, Chemical results in increased abundance of the compound] which results in increased abundance of Tetrachlorodibenzodioxin] which results in increased hypomethylation of CpG island, in Adipose Tissue (PMID 33849548)
- [[Defoliants, Chemical results in increased abundance of the compound] which results in increased abundance of Tetrachlorodibenzodioxin] which results in increased hypomethylation of CpG island, in Blood (PMID 33849548)

Compound: Agent Orange (MeSH D000075182)
